MNXR102104: 9-O-Acetylated GD3 (homo sapiens) exchange

Reaction: 9-O-Acetylated GD3 (homo sapiens) [side 1] = 9-O-Acetylated GD3 (homo sapiens) [side 2]
Mass and charge balanced. Transport between compartments.
Compounds:
- 9-O-Acetylated GD3 (homo sapiens) (MNXM6987; biggM:oagd3_hs), C56H95N3O30, charge 0, SMILES CCCCCCCCCCCCC/C=C/[C@@H](O)[C@H](CO[C@@H]1O[C@H](CO)[C@@H](O[C@@H]2O[C@H](CO)[C@H](O)[C@H](O[C@]3(C(=O)O)C[C@H](O)[C@@H](NC(C)=O)[C@H]([C@H](O)[C@@H](CO)O[C@]4(C(=O)O)C[C@H](O)[C@@H](NC(C)=O)[C@H]([C@H](O)[C@H](O)COC(C)=O)O4)O3)[C@H]2O)[C@H](O)[C@H]1O)NC(C)=O

The same reaction in each source database:
- BiGG EX_oagd3_hs_e (9-O-Acetylated GD3 (homo sapiens) exchange): 9-O-Acetylated GD3 (homo sapiens) [model boundary] = 9-O-Acetylated GD3 (homo sapiens) [extracellular]
- BiGG OAGD3te (Oagd3 hs transport): 9-O-Acetylated GD3 (homo sapiens) [extracellular] = 9-O-Acetylated GD3 (homo sapiens) [cytosol]
- BiGG OAGD3tg (Oagd3 hs intracellular transport): 9-O-Acetylated GD3 (homo sapiens) [Golgi] = 9-O-Acetylated GD3 (homo sapiens) [cytosol]
